Ligand: CXCL14 (MIP-2gamma / BRAK)
Organism: Homo sapiens

Receptors in cell-cell communication lists:
???: listed by Kirouac 2010